Drug: Arhalofenate (USAN/INN)
KEGG drug D09579

Properties
- Formula: C19H17ClF3NO4
- Exact mass: 415.0798
- Mol weight: 415.79

Efficacy
- Antidiabetic, Uricosuric, Peroxisome proliferator-activated receptor (PPAR) gamma agonist

Targets
- NR1C3 (PPARG)

Pathways of the targets
- PPAR signaling pathway (hsa03320)

Class
- Antidiabetic agent
- DG01685  Insulin sensitizer
- DG01795  PPAR gamma agonist

Classification
- Drug groups > Antidiabetic agent > DG01685  Insulin sensitizer > DG01795  PPAR gamma agonist
- Target-based classification of drugs > Nuclear receptors > Thyroid hormone like receptors > Peroxisome proliferator-activated receptor (PPAR) > NR1C3 (PPARG)

Comment
- Treatment of type 2 diabetes, Treatment of hyperuricemica in patients with gout

Cross-references
- CAS: 24136-23-0
- PubChem: 124490319
- LigandBox: D09579
